1,3-dimethylbenzene degradation to 3-methylbenzoate (MetaCyc pathway)

4 reactions in ModelSEED biochemistry, ordered through shared intermediates.

1. NADH + O2 + H+ + m-Xylene => H2O + NAD + 3-methylbenzylalcohol
  R05443, rxn03743; EC 1.14.15.-
2. NAD + 3-methylbenzylalcohol <=> NADH + H+ + m-Tolualdehyde
  R05347, rxn03649; EC 1.1.1.90; dG'0 6.9 +/- 0.3 kcal/mol (eQuilibrator)
3. H2O + NAD + m-Tolualdehyde => NADH + 2 H+ + m-toluate
  RXN-8583.c, rxn12781; EC 1.2.1.7; dG'0 -8.6 +/- 0.4 kcal/mol (eQuilibrator)
4. O2 + 2 H+ + m-Xylene + 2 Reduced-ferredoxins <=> H2O + 3-methylbenzylalcohol + 2 Oxidized-ferredoxins
  unnamed reaction, rxn41439

Classes: Dimethylbenzene Degradation; Aromatic Compound Degradation; Degradation/Utilization/Assimilation